EC 1.13.11.62, linoleate 10R-lipoxygenase (SABIO-RK enzyme)
Class: Oxidoreductases > Acting on single donors with incorporation of molecular oxygen > With incorporation of two atoms of oxygen

Reactions measured:
- O2 + Linoleate <-> (8E,10R,12Z)-10-Hydroperoxy-8,12-octadecadienoate